MNXR152903: GlcNAc-anhMurNAc tetrapeptide transport in via proton symport (periplasm)

Reaction: PMF [side 1] + N-Acetyl-D-glucosamine(anhydrous)N-Acetylmuramyl-tetrapeptide [side 1] = PMF [side 2] + N-Acetyl-D-glucosamine(anhydrous)N-Acetylmuramyl-tetrapeptide [side 2]
Mass and charge balanced. Transport between compartments.
Compounds:
- PMF (MNXM01; mnx:PMF), H, charge 1, SMILES [H+]
- N-Acetyl-D-glucosamine(anhydrous)N-Acetylmuramyl-tetrapeptide (MNXM739017; biggM:anhgm4p), C37H57N7O20, charge -2, SMILES CC(=O)NC1=COC(CO)C(OC2OC(CO)C(O)C(O)C2NC(C)=O)C1OC(C)C(=O)NC(C)C(=O)NC(CCC(=O)[O-])C(=O)NC(CCCC([NH3+])C(=O)[O-])C(=O)NC(C)C(=O)[O-]

The same reaction in each source database:
- BiGG AGM4Pt2pp (GlcNAc-anhMurNAc tetrapeptide transport in via proton symport (periplasm)): N-Acetyl-D-glucosamine(anhydrous)N-Acetylmuramyl-tetrapeptide [cytosol] + H+ [cytosol] = N-Acetyl-D-glucosamine(anhydrous)N-Acetylmuramyl-tetrapeptide [periplasm] + H+ [periplasm]
